Organism: Streptococcus dysgalactiae subsp. equisimilis GGS_124
Source: RegPrecise 3
Regulator type: Transcription factor
Regulation mode: repressor
Size: 8 genes in 4 operons
Method: comparative genomics reconstruction; positions are relative to the first gene's start codon

Regulated operons:
Operon ptsG-rgfB
  Site: TAACGCAAACGTTTGCGTAA at -103 (score 6.5)
  ptsG (SDEG_0222): PTS system glucose-specific EIICBA component (EC 2.7.1.69)
  rgfB (SDEG_0223): Exodeoxyribonuclease III (EC 3.1.11.2)
Operon pulA
  Site: TATTGCAAGCGTTTGCGTAA at -67 (score 6)
  pulA (SDEG_0237): Pullulanase (EC 3.2.1.41)
Operon malM-malP
  Site: TTACGCAAACGGTTGCGTTA at -59 (score 6.4)
  malM (SDEG_1293): 4-alpha-glucanotransferase (amylomaltase) (EC 2.4.1.25)
  malP (SDEG_1292): Maltodextrin phosphorylase (EC 2.4.1.1)
Operon malE-malF-malG
  Site: TTCTGCAAGCGGTTGCATAA at -58 (score 6)
  malE (SDEG_1296): Maltose/maltodextrin ABC transporter, substrate-binding protein
  malF (SDEG_1297): Maltose/maltodextrin ABC transporter, permease protein 1
  malG (SDEG_1298): Maltose/maltodextrin ABC transporter, permease protein 2

Regulon: MalR regulon
Biological process: Maltose utilization; Maltodextrin utilization
Effector: Maltose
Regulator family: LacI
Regulator locus tag: SDEG_0221, SDEG_1294
Regulog: MalR - Streptococcaceae
